Curated chemical-gene interactions, Comparative Toxicogenomics Database
Organism: Rattus norvegicus

The compound results in decreased expression of mRNA:
- Ccl2 (PMID 11340305)

Interactions in context:
- the compound affects the localization of and affects the activity of ABCB11 protein (PMID 15763547)
- the compound inhibits the reaction [ADCYAP1 protein results in increased expression of SELENOT mRNA] (PMID 18198219)
- the compound inhibits the reaction [[cirazoline results in increased activity of ADRA1A protein] which results in increased transport of Glucose] (PMID 15550506)
- the compound inhibits the reaction [methylmercuric chloride results in increased expression of AIFM1 protein] (PMID 35678294)
- the compound inhibits the reaction [[Cadmium Chloride results in increased abundance of Cadmium] which results in increased phosphorylation of AKT1 protein] (PMID 30794693)
- the compound inhibits the reaction [Cadmium Chloride results in increased phosphorylation of and results in increased activity of AKT1 protein] (PMID 21544200)
- the compound inhibits the reaction [[Cadmium Chloride results in increased abundance of Cadmium] which results in increased phosphorylation of AKT2 protein] (PMID 30794693)
- the compound inhibits the reaction [[Cadmium Chloride results in increased abundance of Cadmium] which results in increased phosphorylation of AKT3 protein] (PMID 30794693)
- the compound inhibits the reaction [ALB protein results in increased expression of CCL2 mRNA] (PMID 11340305)
- the compound inhibits the reaction [Phenylephrine results in increased expression of ATP2A2 protein] (PMID 16236312)
- the compound inhibits the reaction [Particulate Matter results in increased expression of BAD protein] (PMID 38777097)
- the compound inhibits the reaction [methylmercuric chloride results in increased expression of BAX protein] (PMID 35678294)
- the compound inhibits the reaction [Particulate Matter results in increased expression of BAX protein] (PMID 38777097)
- the compound inhibits the reaction [methylmercuric chloride results in decreased expression of BCL2 protein] (PMID 35678294)
- the compound inhibits the reaction [Particulate Matter results in decreased expression of BCL2 protein] (PMID 38777097)
- the compound inhibits the reaction [decamethrin results in increased expression of BDNF exon] (PMID 22079160)
- the compound inhibits the reaction [decamethrin results in increased expression of BDNF mRNA] (PMID 22079160)
- the compound inhibits the reaction [Cadmium results in increased phosphorylation of and results in increased activity of CAMK2A protein] (PMID 21933187)
- the compound inhibits the reaction [cadmium acetate results in increased expression of CAPN1 protein] (PMID 28347754)
- the compound inhibits the reaction [Cadmium Chloride results in increased cleavage of and results in increased activity of CASP3 protein] (PMID 21544200)
- the compound inhibits the reaction [Doxorubicin results in increased activity of CASP3 protein] (PMID 15799720)
- the compound inhibits the reaction [Hydrogen Peroxide results in increased activity of CASP3 protein] (PMID 15799720)
- the compound inhibits the reaction [ioversol results in increased cleavage of CASP3 protein] (PMID 19136047)
- the compound inhibits the reaction [methylmercuric chloride results in increased cleavage of CASP3 protein] (PMID 35678294)
- the compound inhibits the reaction [Particulate Matter results in increased cleavage of CASP3 protein] (PMID 38777097)
- the compound inhibits the reaction [Doxorubicin results in increased activity of CASP8 protein] (PMID 15799720)
- the compound inhibits the reaction [Hydrogen Peroxide results in increased activity of CASP8 protein] (PMID 15799720)
- the compound inhibits the reaction [methylmercuric chloride results in increased cleavage of CASP9 protein] (PMID 35678294)
- the compound inhibits the reaction [Phenylephrine results in increased expression of CAV3 mRNA] (PMID 15725944)
- the compound inhibits the reaction [Phenylephrine results in increased expression of CAV3 protein] (PMID 15725944)
- the compound inhibits the reaction [Lipopolysaccharides results in increased expression of CCL2 mRNA] (PMID 11340305)
- the compound inhibits the reaction [Ouabain results in increased expression of CCL2 mRNA] (PMID 11340305)
- the compound inhibits the reaction [Cadmium Chloride results in increased cleavage of CDH2 protein] (PMID 23876460)
- [Egtazic Acid co-treated with the compound] inhibits the reaction [[CGA protein co-treated with Atrazine] results in increased expression of STAR mRNA] (PMID 27554787)
- the compound inhibits the reaction [[Cadmium Chloride results in increased abundance of Cadmium] which results in increased phosphorylation of CREB1 protein] (PMID 30794693)
- the compound inhibits the reaction [[manganese chloride results in increased abundance of Manganese] which results in increased phosphorylation of CREB1 protein] (PMID 30951808)
- the compound inhibits the reaction [ursodoxicoltaurine results in increased phosphorylation of and results in increased activity of CREB1 protein] (PMID 15861431)
- the compound inhibits the reaction [Sincalide results in increased phosphorylation of CRK protein] (PMID 16187300)
- the compound inhibits the reaction [ioversol results in increased expression of CYCS protein] (PMID 19136047)
- the compound inhibits the reaction [Tetrachlorodibenzodioxin results in increased expression of CYP1A1 protein] (PMID 23298284)
- the compound inhibits the reaction [Cadmium Chloride results in increased expression of DDIT3 protein] (PMID 31348969)
- the compound inhibits the reaction [EDN1 protein results in increased expression of GJA1 protein] (PMID 15685554)
- the compound inhibits the reaction [Cadmium Chloride results in increased phosphorylation of EIF4EBP1 protein] (PMID 21544200)
- the compound inhibits the reaction [Doxorubicin results in increased expression of FASLG mRNA] (PMID 15799720)
- the compound inhibits the reaction [Doxorubicin results in increased expression of FASLG protein] (PMID 15799720)
- the compound inhibits the reaction [Hydrogen Peroxide results in increased expression of FASLG protein] (PMID 15799720)
- the compound inhibits the reaction [3,5-dihydroxyphenylglycine affects the localization of FMR1 mRNA] (PMID 15028757)
- the compound inhibits the reaction [3,5-dihydroxyphenylglycine affects the localization of FMR1 protein] (PMID 15028757)
- [the compound co-treated with Egtazic Acid] inhibits the reaction [diphenylditelluride results in increased phosphorylation of GFAP protein] (PMID 21879721)
- the compound inhibits the reaction [4-cresol results in decreased phosphorylation of GJA1 protein] (PMID 22813906)
- the compound inhibits the reaction [antofine results in decreased expression of GJA1 protein] (PMID 23403203)
- the compound inhibits the reaction [[Glucose co-treated with INS1 protein] results in increased secretion of LEP protein] (PMID 10780946)
- the compound inhibits the reaction [tributyltin promotes the reaction [Glucose results in increased secretion of INS1 protein]] (PMID 28180948)
- the compound inhibits the reaction [cadmium acetate affects the localization of [LAMP1 protein co-treated with MAP1LC3B protein]] (PMID 28347754)
- the compound inhibits the reaction [cadmium acetate affects the localization of [RAB7A protein co-treated with MAP1LC3B protein]] (PMID 28347754)
- the compound inhibits the reaction [Cadmium Chloride results in increased phosphorylation of and results in increased activity of MAPK1 protein] (PMID 21544200)
- the compound inhibits the reaction [Cadmium Chloride results in increased phosphorylation of MAPK1 protein] (PMID 23876460)
- the compound inhibits the reaction [Calcimycin results in increased activity of and results in increased phosphorylation of MAPK1 protein] (PMID 11914123)
- the compound inhibits the reaction [Diethylstilbestrol results in increased phosphorylation of and results in increased activity of MAPK1 protein] (PMID 15072920)
- the compound inhibits the reaction [Dinoprost results in increased phosphorylation of MAPK1 protein] (PMID 11914123)
- the compound inhibits the reaction [Estradiol results in increased phosphorylation of and results in increased activity of MAPK1 protein] (PMID 15072920)
- the compound inhibits the reaction [[Norepinephrine co-treated with Timolol] results in increased activity of and results in increased phosphorylation of MAPK1 protein] (PMID 11914123)
- the compound inhibits the reaction [raiser results in increased phosphorylation of MAPK1 protein] (PMID 29248592)
- the compound inhibits the reaction [Cadmium Chloride results in increased phosphorylation of and results in increased activity of MAPK14 protein] (PMID 21544200)
- the compound inhibits the reaction [Cadmium Chloride results in increased phosphorylation of and results in increased activity of MAPK3 protein] (PMID 21544200)
- the compound inhibits the reaction [Cadmium Chloride results in increased phosphorylation of MAPK3 protein] (PMID 23876460)
- the compound inhibits the reaction [Calcimycin results in increased activity of and results in increased phosphorylation of MAPK3 protein] (PMID 11914123)
- the compound inhibits the reaction [Diethylstilbestrol results in increased phosphorylation of and results in increased activity of MAPK3 protein] (PMID 15072920)
- the compound inhibits the reaction [Dinoprost results in increased phosphorylation of MAPK3 protein] (PMID 11914123)
- the compound inhibits the reaction [Estradiol results in increased phosphorylation of and results in increased activity of MAPK3 protein] (PMID 15072920)
- the compound inhibits the reaction [[Norepinephrine co-treated with Timolol] results in increased activity of and results in increased phosphorylation of MAPK3 protein] (PMID 11914123)
- the compound inhibits the reaction [raiser results in increased phosphorylation of MAPK3 protein] (PMID 29248592)
- the compound inhibits the reaction [Cadmium Chloride results in increased phosphorylation of and results in increased activity of MAPK8 protein] (PMID 21544200)
- the compound inhibits the reaction [Cadmium Chloride results in increased phosphorylation of MAPK8 protein] (PMID 31348969)
- the compound inhibits the reaction [Tetracaine results in increased phosphorylation of MAPK8 protein] (PMID 11981161)
- the compound inhibits the reaction [Cadmium Chloride results in increased phosphorylation of and results in increased activity of MAPK9 protein] (PMID 21544200)
- the compound inhibits the reaction [Cadmium Chloride results in increased phosphorylation of MAPK9 protein] (PMID 31348969)
- the compound inhibits the reaction [Tetracaine results in increased phosphorylation of MAPK9 protein] (PMID 11981161)
- the compound inhibits the reaction [Excitatory Amino Acid Agonists results in decreased expression of MFN2 protein] (PMID 25416777)
- the compound inhibits the reaction [Cadmium Chloride results in increased phosphorylation of MTOR protein] (PMID 21544200)
- [the compound co-treated with Egtazic Acid] inhibits the reaction [diphenylditelluride results in increased phosphorylation of NEFL protein] (PMID 21879721)
- [the compound co-treated with Egtazic Acid] inhibits the reaction [diphenylditelluride results in increased phosphorylation of NEFM protein] (PMID 21879721)
- the compound inhibits the reaction [Doxorubicin affects the localization of NFATC3 protein] (PMID 15799720)
- the compound inhibits the reaction [Hydrogen Peroxide affects the localization of NFATC3 protein] (PMID 15799720)
- the compound inhibits the reaction [Ammonium Chloride results in increased degradation of NFKBIA protein] (PMID 11923223)
- the compound inhibits the reaction [Tetrachlorodibenzodioxin results in increased phosphorylation of and results in increased degradation of NFKBIA protein] (PMID 23583884)
- the compound inhibits the reaction [Cadmium Chloride results in increased cleavage of PARP1 protein] (PMID 21544200)
- the compound inhibits the reaction [Tetrachlorodibenzodioxin results in increased expression of PLA2G4A mRNA] (PMID 23583884)
- the compound inhibits the reaction [4-cresol results in increased phosphorylation of PRKCA protein] (PMID 22813906)
- the compound inhibits the reaction [Tetrachlorodibenzodioxin results in increased expression of PTGS2 mRNA] (PMID 23583884)
- the compound inhibits the reaction [Tetrachlorodibenzodioxin results in increased phosphorylation of and affects the localization of RELA protein] (PMID 23583884)
- the compound inhibits the reaction [Cadmium Chloride results in increased phosphorylation of RPS6KB1 protein] (PMID 21544200)
- the compound inhibits the reaction [Bucladesine results in increased expression of SELENOT mRNA] (PMID 18198219)
- the compound inhibits the reaction [Chloroquine affects the localization of SLC2A4 protein] (PMID 27160165)
- the compound inhibits the reaction [[Chloroquine affects the localization of SLC2A4 protein] which results in increased uptake of Glucose] (PMID 27160165)
- the compound inhibits the reaction [epibatidine results in increased expression of TH mRNA] (PMID 15588622)
- the compound inhibits the reaction [tert-Butylhydroperoxide affects the localization of TJP1 protein] (PMID 16716901)
- the compound inhibits the reaction [Tetrachlorodibenzodioxin results in increased expression of TNF mRNA] (PMID 23583884)
- the compound inhibits the reaction [Tetrachlorodibenzodioxin results in increased secretion of TNF protein] (PMID 23583884)
- [the compound co-treated with Egtazic Acid] inhibits the reaction [diphenylditelluride results in increased phosphorylation of VIM protein] (PMID 21879721)

Effects on cell and tissue processes:
- [the compound co-treated with Egtazic Acid] inhibits the reaction [Atrazine promotes the reaction [CGA protein results in increased androgen biosynthetic process]], in Leydig Cells, Cells, Cultured (PMID 27554787)
- the compound inhibits the reaction [2-butenal results in increased apoptotic process], in Macrophages, Alveolar, Cell Line (PMID 23535401)
- the compound inhibits the reaction [Antimycin A results in increased apoptotic process], in PC12 Cells (PMID 23868660)
- the compound inhibits the reaction [Cadmium results in increased apoptotic process], in Cerebral Cortex, Neurons, Cells, Cultured (PMID 23741317)
- the compound inhibits the reaction [Cadmium results in increased apoptotic process], in Skull, Osteoblasts (PMID 24144892)
- the compound inhibits the reaction [Glucose results in increased apoptotic process], in Embryo, Mammalian, Hippocampus, Neurons, Cells, Cultured (PMID 27234048)
- the compound inhibits the reaction [methylmercuric chloride results in increased apoptotic process], in Cerebral Cortex, Neurons, Cells, Cultured (PMID 35678294)
- the compound inhibits the reaction [Ozone results in increased apoptotic process], in Spinal Cord, Neurons, Cells, Cultured (PMID 25193615)
- the compound inhibits the reaction [raiser results in increased apoptotic process], in Testis, Sertoli Cells, Cells, Cultured (PMID 29248592)
- the compound inhibits the reaction [cadmium acetate results in decreased autophagosome maturation], in Kidney Tubules, Proximal, Cells, Cultured (PMID 28347754)
- the compound inhibits the reaction [cadmium acetate affects calcium ion homeostasis], in Kidney Tubules, Proximal, Cells, Cultured (PMID 28347754)
- the compound inhibits the reaction [Glucose affects calcium ion transport], in Embryo, Mammalian, Hippocampus, Neurons, Cells, Cultured (PMID 27234048)
- the compound inhibits the reaction [Phenylephrine results in increased caveola assembly], in Myocytes, Cardiac, Caveolae, Cells, Cultured (PMID 15725944)
- the compound inhibits the reaction [Ozone results in increased cell death], in Spinal Cord, Neurons, Cells, Cultured (PMID 25193615)
- the compound inhibits the reaction [tremortin results in increased cell death], in Cerebellum, Neurons, Cells, Cultured (PMID 23313729)
- [the compound co-treated with perfluorooctane sulfonic acid] results in decreased cell growth, in Cerebellum, Neurons, Cells, Cultured (PMID 30144469)
- [the compound co-treated with perfluorooctanoic acid] results in decreased cell growth, in Cerebellum, Neurons, Cells, Cultured (PMID 30144469)
- the compound results in decreased cell growth, in Cerebellum, Neurons, Cells, Cultured (PMID 30144469)
- the compound inhibits the reaction [[Norepinephrine co-treated with Timolol] affects cellular calcium ion homeostasis], in Hepatocytes, Cells, Cultured (PMID 11914123)
- the compound inhibits the reaction [p-Methoxy-N-methylphenethylamine affects cellular calcium ion homeostasis], in Peritoneal Cavity, Mast Cells (PMID 27553716)
- the compound inhibits the reaction [raiser affects cellular calcium ion homeostasis], in Testis, Sertoli Cells, Cells, Cultured (PMID 29248592)
- the compound inhibits the reaction [[Cadmium Chloride results in increased abundance of Cadmium] which results in decreased cellular metabolic process], in Cerebral Cortex, Neurons, Cells, Cultured (PMID 33617915)
- the compound inhibits the reaction [Ozone affects endoplasmic reticulum calcium ion homeostasis], in Spinal Cord, Neurons, Cells, Cultured (PMID 25193615)
- the compound inhibits the reaction [Cadmium results in decreased gap junction-mediated intercellular transport], in Hepatocytes, Cell Line (PMID 26165643)
- the compound inhibits the reaction [[[Chloroquine affects the localization of SLC2A4 protein] which results in increased glucose import across plasma membrane] which results in increased uptake of Glucose], in Muscle Cells, Cell Line (PMID 27160165)
- the compound inhibits the reaction [[methylmercuric chloride affects mitochondrial calcium ion homeostasis] which results in increased abundance of Calcium], in Cerebral Cortex, Neurons, Cells, Cultured, Mitochondria (PMID 35678294)
- the compound inhibits the reaction [methylmercuric chloride results in increased mitochondrial permeability transition pore complex], in Cerebral Cortex, Neurons, Cells, Cultured, Mitochondria (PMID 35678294)
- the compound inhibits the reaction [[Cadmium Chloride results in increased abundance of Cadmium] which affects mitochondrion localization], in Cerebral Cortex, Neurons, Cells, Cultured, Mitochondria (PMID 33617915)
- the compound inhibits the reaction [[Cadmium Chloride results in increased abundance of Cadmium] which results in decreased mitochondrion organization], in Cerebral Cortex, Neurons, Cells, Cultured, Mitochondria (PMID 33617915)
- the compound inhibits the reaction [Tetracaine results in increased monoatomic ion transport], in PC12 Cells (PMID 11981161)
- the compound inhibits the reaction [Cadmium Chloride results in increased negative regulation of insulin secretion involved in cellular response to glucose stimulus], in Insulin-Secreting Cells, Cell Line, Tumor (PMID 31348969)
- the compound results in increased negative regulation of insulin secretion involved in cellular response to glucose stimulus, in Insulin-Secreting Cells, Cell Line, Tumor (PMID 31348969)
- the compound inhibits the reaction [Cadmium Chloride results in increased positive regulation of apoptotic process], in Insulin-Secreting Cells, Cell Line, Tumor (PMID 31348969)
- the compound inhibits the reaction [Lead results in increased positive regulation of apoptotic process], in Kidney Tubules, Proximal, Cells, Cultured (PMID 25921245)
- the compound results in increased positive regulation of calcium ion import across plasma membrane, in Testis (PMID 29476780)
- the compound inhibits the reaction [Cadmium results in increased positive regulation of cell death], in Hepatocytes, Cell Line (PMID 26165643)
- the compound inhibits the reaction [Carbenoxolone promotes the reaction [Cadmium results in increased positive regulation of cell death]], in Hepatocytes, Cell Line (PMID 26165643)
- the compound inhibits the reaction [Cadmium Chloride results in increased positive regulation of cytosolic calcium ion concentration], in Insulin-Secreting Cells, Cell Line, Tumor (PMID 31348969)
- the compound inhibits the reaction [Carbenoxolone inhibits the reaction [Cadmium results in increased positive regulation of cytosolic calcium ion concentration]], in Hepatocytes, Cell Line (PMID 26165643)
- the compound inhibits the reaction [Carbenoxolone promotes the reaction [Cadmium results in increased positive regulation of cytosolic calcium ion concentration]], in Hepatocytes, Cell Line (PMID 26165643)
- the compound inhibits the reaction [tributyltin results in increased positive regulation of insulin secretion involved in cellular response to glucose stimulus], in Insulin-Secreting Cells, Cell Line (PMID 28180948)
- the compound inhibits the reaction [Lead results in increased positive regulation of mitochondrial calcium ion concentration], in Kidney Tubules, Proximal, Cells, Cultured (PMID 25921245)
- the compound inhibits the reaction [Thiram results in increased positive regulation of neuron apoptotic process], in PC12 Cells (PMID 12782107)
- the compound inhibits the reaction [Ziram results in increased positive regulation of neuron apoptotic process], in PC12 Cells (PMID 12782107)
- the compound inhibits the reaction [tributyltin results in increased positive regulation of protein kinase C activity], in Insulin-Secreting Cells, Cell Line (PMID 28180948)
- the compound inhibits the reaction [tributyltin results in increased positive regulation of reactive oxygen species biosynthetic process], in Insulin-Secreting Cells, Cell Line (PMID 28180948)
- the compound inhibits the reaction [cadmium acetate results in increased reactive oxygen species biosynthetic process], in Kidney Tubules, Proximal, Cells, Cultured (PMID 28347754)
- the compound inhibits the reaction [Cadmium affects regulation of mitochondrial membrane potential], in Skull, Osteoblasts (PMID 24144892)
- the compound inhibits the reaction [[Cadmium Chloride results in increased abundance of Cadmium] which affects regulation of mitochondrial membrane potential], in Cerebral Cortex, Neurons, Cells, Cultured, Mitochondria (PMID 33617915)
- the compound inhibits the reaction [methylmercuric chloride affects regulation of mitochondrial membrane potential], in Cerebral Cortex, Neurons, Cells, Cultured, Mitochondria (PMID 35678294)
- the compound inhibits the reaction [methylmercuric chloride results in increased release of cytochrome c from mitochondria], in Cerebral Cortex, Neurons, Cells, Cultured, Mitochondria (PMID 35678294)

Compound: 1,2-bis(2-aminophenoxy)ethane N,N,N',N'-tetraacetic acid acetoxymethyl ester (MeSH C070379)
